Organism: Homo sapiens

Regulation collected from pathway and interaction resources:
1. AR (Androgen receptor) regulates transcription of [this gene product] [HTRIdb; PMID 20610535]
2. E2F4 (Transcription factor E2F4) regulates transcription of [this gene product] [HTRIdb; PMID 17531812]
3. MESP2 (Mesoderm posterior protein 2) induces transcription of [this gene product] [ExTRI, KEGG-MEDICUS; PMID 17360776]
4. Binding partners, no direction known: KASH5 [HuRI, IntAct; PMID 25416956, 27107012, 32296183]; PBX2 [HuRI, IntAct; PMID 32296183]

Intercellular roles and location: intracellular

Target: RIPPLY2
Identifier: Q5TAB7
Protein name: Protein ripply2